Pathway figure: Anlotinib Downregulates RGC32 Which Provoked by Bevacizumab
Paper: Anlotinib Downregulates RGC32 Which Provoked by Bevacizumab. Zhujun Liu, et al. Front Oncol. 2022;12:875888. PMC9158131, F7
Automatic matches of the figure's words to Homo sapiens gene names (unchecked): KDR, FLT1, FLT4, FGFR1, PIK3CA, PIK3CB, PIK3CD, PIK3CG, PIK3R3, PIK3R4, PIK3R5, PIK3R6, PIK3R1, PIK3R2, AKT1, AKT2, AKT3, MAPK1, MAPK3, MAPK11, MAPK12, MAPK13, MAPK14, MAPK8, MAPK9, MAPK10, EPHB2, RGCC, TGFBR1, TGFBR2, TGFBR3

Caption: Schematic representation of bevacizumab and anlotinib action in RGC32 signaling pathway. Bevacizumab blocks the VEGF-VEGFR pathway and upregulates the expression of bFGF and TGFβ, which upregulates AKT and ERK, and, accordingly, RGC32 expression, which promotes EMT, invasion, and metastasis. Anlotinib downregulates bFGF(R) axis and TGFβ, thus downregulates RGC32. A black line indicates a blocking action, and a red line indicates a stimulating action.
